Pathway figure: In fibroblasts, Nod2 senses bacteria at the plasma membrane and recruits the autophagic machinery through direct interaction with ATG16L1
Paper: ‘Nodophagy’. Mahendrasingh Ramjeet, et al. Gut Microbes. 2010 Sep-Oct;1(5):307-315. PMC3023615, F2
Candidate Homo sapiens genes, from OCR of the figure and alias matching: NOD2, ATG12, ALG5

Caption: In fibroblasts, Nod2 senses bacteria at the plasma membrane and recruits the autophagic machinery through direct interaction with ATG16L1. This leads to the autophagy-dependent elimination of the bacteria after fusion of bacteria-containing autophagosomes with degradative lysosomal compartments. The CD-associated variant Nod2 1007fs cannot detect bacteria at the plasma membrane resulting in a defect in the recruitment of ATG16L1 and the autophagic response. While the CD-associated variant ATG16L1*300A can be recruited at the membrane by Nod2, it further negatively affects the autophagic pathway. In parallel, Nod2 activation induces an inflammatory response to bacterial invasion through the classical RIP2/NFκB pathway that is dispensable for Nod2 autophagy at the membrane.
